Transcriptomic changes in p53-associated apoptotic signaling in burn-wound-healing pathway
Integrative Transcriptomic Analysis Reveals Upregulated Apoptotic Signaling in Wound-Healing Pathway in Rat Liver Fibrosis Models. Jihyun Kim, et al. Antioxidants (Basel). 2023 Aug;12(8). PMC10451232, F4

Transcriptomic changes in p53-associated apoptotic signaling in burn-wound-healing pathway. (A–D) Gene–gene network representing the relationships between genes involved in p53-induced apoptotic signaling in burn-wound-healing pathway. A node represents a gene and an edge represents an interaction between genes. Nodes are colored based on their expression changes (log2 fold change) following (A) BDL, (B) CCI4, (C) DMN, and (D) DMN + oligonol treatments

Candidate Homo sapiens genes, from OCR of the figure and alias matching: MDM2, HGF, JUN, CASP3, CCL4, BCL2, TNF, BID, CASP8, BAK1, CASP9, BAX, TP53, BOK, NFKB1, APAF1, PMAIP1, HAL, IGF1
